MetaCyc pathway: superpathway of coenzyme A biosynthesis III (mammals)

6 reactions in ModelSEED biochemistry, ordered through shared intermediates.

1. rxn42076 | type III pantothenate kinase | ADP + H+ => ATP + PAN | EC 2.7.1.33
2. rxn12510 | ATP:pantothenate 4'-phosphotransferase | ATP + PAN <=> ADP + H+ + 4-phosphopantothenate | EC 2.7.1.33
3. rxn12512 | (R)-4'-Phosphopantothenate:L-cysteine ligase | ATP + L-Cysteine + 4-phosphopantothenate => PPi + AMP + H+ + (R)-4'-Phosphopantothenoyl-L-cysteine | EC 6.3.2.5, 6.3.2.51
4. rxn02341 | N-[(R)-4'-Phosphopantothenoyl]-L-cysteine carboxy-lyase | H+ + (R)-4'-Phosphopantothenoyl-L-cysteine => CO2 + Phosphopantetheine | EC 4.1.1.36
5. rxn02175 | ATP:pantetheine-4'-phosphate adenylyltransferase | ATP + H+ + Phosphopantetheine <=> PPi + Dephospho-CoA | EC 2.7.7.3
6. rxn00100 | ATP:dephospho-CoA 3'-phosphotransferase | ATP + Dephospho-CoA <=> ADP + CoA + H+ | EC 2.7.1.24; dG'0 -0.3 +/- 0.0 kcal/mol (openTECR)

Classes: Coenzyme A Biosynthesis; Cofactor, Prosthetic Group, Electron Carrier, and Vitamin Biosynthesis

Contained in: superpathway of coenzyme A biosynthesis II (plants)

Contains: coenzyme A biosynthesis II (eukaryotic)